RXFP2 (Homo sapiens): relations recorded in Comparative Toxicogenomics Database
Gene-to-gene relations here were derived automatically, often by joining two papers through a shared chemical. They need not mean that one gene acts on the other.

RXFP2 is affected by 5-aza-2'-deoxycytidine [PMID 21095227]; CGP 52608 [PMID 28238834]; all-trans-retinoic acid [PMID 16010410]; benzo[a]pyrene [PMID 27901495]; bis(2-ethylhexyl) phthalate [PMID 32126385]; bisphenol A [PMID 28505145, 31601247, 32126385]; dibutyl phthalate [PMID 32126385].
RXFP2 is in a complex with RORA.